CDK9
Organism: Homo sapiens
Modification: phosphorylation
Protein name: Cyclin-dependent kinase 9

Substrates and sites (the sources may list a subunit or partner of the modifying enzyme):
AMPH: Ser272 [HPRD, PhosphoSite, phosphoELM]; Ser276 [HPRD, PhosphoSite, phosphoELM]; Ser285 [HPRD, PhosphoSite, phosphoELM]
AR: Ser83 [PhosphoSite, REACH, RLIMS-P, SIGNOR, Sparser; PMID 20980437, 22275373, 23838532, 24424504, 24844355, 25704883, 25866551, 28062857, 32276264, 32579110, 33932081]
BORA: Ser325 [PhosphoSite]
CDK16: Ser169 [HPRD, PhosphoSite, phosphoELM]
CDK9: Thr186 [HPRD, PhosphoSite, RLIMS-P, phosphoELM; PMID 16048649, 19741158, 21533037, 24832049, 27918433]; Ser347 [HPRD, KEA, PhosphoSite, RLIMS-P, dbPTM; PMID 18691976, 23518577, 10958691, 19369195]; Thr350 [RLIMS-P, dbPTM; PMID 16048649, 10958691, 19369195]; Ser353 [HPRD, PhosphoSite, dbPTM; PMID 10958691, 18691976, 19369195]; Thr354 [PhosphoSite, RLIMS-P, dbPTM; PMID 21533037, 10958691]; Ser357 [dbPTM; PMID 10958691]; Thr362 [KEA, PhosphoSite, dbPTM; PMID 18566585]; Thr363 [KEA, PhosphoSite, dbPTM; PMID 18566585]
CSNK2A1: Thr344 [HPRD, PhosphoSite, phosphoELM]; Thr360 [HPRD, PhosphoSite, phosphoELM]; Ser362 [HPRD, PhosphoSite, phosphoELM]; Ser370 [HPRD, PhosphoSite, phosphoELM]
CSNK2B: Ser209 [HPRD, PhosphoSite, phosphoELM]
DAB1: Ser491 [HPRD, PhosphoSite, phosphoELM]; Ser515 [HPRD, phosphoELM]
ESR1: Ser104 [HPRD, PhosphoSite, phosphoELM]; Ser106 [HPRD, PhosphoSite, phosphoELM]
FZR1: Ser151 [HPRD, PhosphoSite, phosphoELM]; Ser163 [HPRD, PhosphoSite, phosphoELM]
GRIN2A: Ser1232 [HPRD, phosphoELM]
H1-1: Ser183 [PhosphoSite]
H1-4: Ser187 [PhosphoSite, SIGNOR, Sparser; PMID 28539972]
KIF11: Thr926 [HPRD, PhosphoSite, phosphoELM]
LMNA: Thr19 [HPRD, PhosphoSite, phosphoELM]; Ser22 [HPRD, PhosphoSite, phosphoELM]
LMNB1: Ser23 [HPRD, PhosphoSite, phosphoELM]; Ser393 [HPRD, PhosphoSite, phosphoELM]
MAP2K1: Thr286 [HPRD, PhosphoSite, phosphoELM]
MAPT: Ser537 [HPRD, PhosphoSite, phosphoELM]; Thr540 [HPRD, PhosphoSite, phosphoELM]; Thr547 [HPRD, PhosphoSite, phosphoELM]; Thr552 [HPRD, PhosphoSite, phosphoELM]; Thr566 [HPRD, PhosphoSite, phosphoELM]; Ser570 [HPRD, PhosphoSite, phosphoELM]; Thr708 [HPRD, PhosphoSite, phosphoELM]; Ser731 [HPRD, PhosphoSite, phosphoELM]; Ser739 [HPRD, PhosphoSite, phosphoELM]
MDM2: Ser166 [PhosphoSite]
MIR9-1HG: Ser60 [phosphoELM]
MYOD1: Ser201 [phosphoELM]
NCOA2: Ser469 [HPRD, PhosphoSite, SIGNOR; PMID 29170386]; Ser487 [HPRD, PhosphoSite, SIGNOR; PMID 29170386]; Ser493 [HPRD, PhosphoSite, SIGNOR; PMID 29170386]; Ser499 [HPRD, PhosphoSite, SIGNOR; PMID 29170386]
NES: Thr315 [HPRD, PhosphoSite, phosphoELM]; Thr1299 [HPRD, phosphoELM]
OGFOD1: Ser256 [PhosphoSite]
PAK1: Thr212 [HPRD, PhosphoSite, phosphoELM]
POLR2A: Thr1525 [PhosphoSite]; Thr1540 [PhosphoSite]; Ser1616 [KEA, PhosphoNetworks, PhosphoSite, SIGNOR, phosphoELM; PMID 14517250, 14662762, 24385927]; Thr1618 [PhosphoSite]; Ser1619 [PhosphoNetworks, PhosphoSite, phosphoELM]; Ser1621 [PhosphoSite]; Ser1623 [SIGNOR; PMID 24385927]; Ser1644 [SIGNOR; PMID 24385927]; Ser1651 [SIGNOR; PMID 24385927]; Ser1665 [SIGNOR; PMID 24385927]; Ser1672 [SIGNOR; PMID 24385927]; Ser1693 [SIGNOR; PMID 24385927]; Ser1714 [SIGNOR; PMID 24385927]; Ser1721 [SIGNOR; PMID 24385927]; Ser1735 [SIGNOR; PMID 24385927]; Ser1763 [SIGNOR; PMID 24385927]; Ser1784 [SIGNOR; PMID 24385927]; Ser1861 [PhosphoNetworks, SIGNOR; PMID 24385927]; Ser1868 [PhosphoNetworks, SIGNOR; PMID 24385927]; Ser1875 [PhosphoNetworks, SIGNOR; PMID 24385927]; Ser1878 [PhosphoNetworks, SIGNOR; PMID 24385927]; Ser1882 [PhosphoNetworks, SIGNOR; PMID 24385927]; Ser1889 [PhosphoNetworks, SIGNOR; PMID 24385927]; Ser1896 [PhosphoNetworks, SIGNOR; PMID 24385927]; Ser1910 [SIGNOR; PMID 24385927]; Ser1917 [PhosphoNetworks, SIGNOR; PMID 24385927]; Ser1924 [SIGNOR; PMID 24385927]; Ser1931 [PhosphoNetworks, SIGNOR; PMID 24385927]; Ser1941 [SIGNOR; PMID 24385927]; Ser1948 [SIGNOR; PMID 24385927]
PPARG: Ser112 [HPRD, PhosphoSite, phosphoELM]
PPP1CA: Thr331 [HPRD, PhosphoSite, phosphoELM]
PPP1R1B: Thr75 [HPRD, PhosphoSite, phosphoELM]
PSEN1: Thr354 [HPRD, PhosphoSite, phosphoELM]
PTPN1: Ser386 [HPRD, PhosphoSite, phosphoELM]
RAB4A: Ser204 [HPRD, PhosphoSite, phosphoELM]
RB1: Ser249 [HPRD, PhosphoSite, phosphoELM]; Thr252 [HPRD, PhosphoSite, phosphoELM]; Thr373 [HPRD, PhosphoSite, phosphoELM]; Ser795 [HPRD, PhosphoSite]; Ser807 [HPRD, PhosphoSite, phosphoELM]; Ser811 [HPRD, PhosphoSite, phosphoELM]
RBL2: Ser413 [HPRD, PhosphoSite, phosphoELM]; Thr417 [HPRD, PhosphoSite, phosphoELM]; Thr642 [HPRD, PhosphoSite, phosphoELM]; Ser662 [HPRD, PhosphoSite, phosphoELM]; Ser688 [HPRD, PhosphoSite, phosphoELM]; Thr694 [HPRD, PhosphoSite, phosphoELM]; Ser1044 [HPRD, PhosphoSite, phosphoELM]; Ser1068 [HPRD, PhosphoSite, phosphoELM]; Ser1080 [HPRD, PhosphoSite, phosphoELM]; Thr1097 [HPRD, PhosphoSite, phosphoELM]; Ser1112 [HPRD, PhosphoSite, phosphoELM]
RCHY1: Ser211 [PhosphoSite, REACH, RLIMS-P, SIGNOR, Sparser; PMID 23603988]; Thr217 [PhosphoSite, REACH, SIGNOR, Sparser; PMID 23603988]
SIRT1: Ser47 [PhosphoSite, Sparser; PMID 34188177]
SMAD1: Ser187 [PhosphoSite, SIGNOR, phosphoELM; PMID 19914161]; Ser195 [HPRD, PhosphoSite, SIGNOR, phosphoELM; PMID 19914161, 19914168]; Ser206 [HPRD, PhosphoSite, SIGNOR, phosphoELM; PMID 19914161]; Ser214 [HPRD, PhosphoSite, SIGNOR, phosphoELM; PMID 19914161, 19914168]
SMAD3: Thr179 [HPRD, PhosphoSite, SIGNOR, phosphoELM; PMID 19914161]; Ser208 [HPRD, PhosphoSite, SIGNOR, phosphoELM; PMID 19914161]; Ser213 [HPRD, PhosphoSite, SIGNOR, phosphoELM; PMID 19914161, 19914168]
SRC: Ser75 [HPRD, PhosphoSite, phosphoELM]
STMN1: Ser38 [HPRD, PhosphoSite, phosphoELM]
SUPT5H: Ser666 [PhosphoSite]; Thr768 [PhosphoSite, SIGNOR; PMID 16427012]; Ser773 [PhosphoSite]; Thr775 [PhosphoSite, SIGNOR, dbPTM; PMID 16427012, 10757782]; Ser782 [PhosphoSite]; Thr784 [PhosphoSite, SIGNOR, dbPTM; PMID 16427012, 10757782]; Thr791 [HPRD, PhosphoSite, SIGNOR; PMID 16427012]; Thr799 [PhosphoSite, SIGNOR; PMID 16427012]; Thr806 [PhosphoSite, SIGNOR; PMID 16427012]; Thr814 [PhosphoSite, SIGNOR; PMID 16427012]
SYN1: Ser551 [HPRD, PhosphoSite, phosphoELM]
TP53: Ser33 [HPRD, KEA, PhosphoSite, REACH, RLIMS-P, SIGNOR, Sparser, phosphoELM; PMID 11483158, 11709713, 12064478, 16552184, 9372954, 24202322]; Ser315 [HPRD, KEA, PhosphoSite, SIGNOR, phosphoELM; PMID 10884347, 12064478, 17287340, 19413330, 19664995, 14702041, 16552184, 92065884, 24173284]; Ser392 [HPRD, KEA, PhosphoSite, REACH, RLIMS-P, SIGNOR, Sparser, phosphoELM; PMID 10348343, 10747897, 10884347, 19413330, 1088347, 16083285, 16552184, 9315650, 16741955, 23603988, 24202322, 24283650, 24286312]
UBE2A: Ser120 [REACH, RLIMS-P, SIGNOR, Sparser; PMID 22722497, 33281625]
XRN2: Thr439 [PhosphoSite, SIGNOR; PMID 26728557]